Non-Coding RNAs in the Regulation of the Proto-Oncogene MYC in Different Types of Cancer
The Role of Non-Coding RNAs in the Regulation of the Proto-Oncogene MYC in Different Types of Cancer. Ekaterina Mikhailovna Stasevich, et al. Biomedicines. 2021 Aug;9(8):921. PMC8389562, F5

Control of MYC mRNA by circRNAs. Schematic representation of lncRNAs’ influence on MYC gene transcription (blue zone), MYC mRNA (green zone), and c-Myc protein stability (yellow zone). Colored circles indicate the proteins included in the pathway, the dotted line is a translation product. See text for description and references.

Automatic matches of the figure's words to Homo sapiens gene names (unchecked): USP5, CTNNBIP1, CBL, MIR1256, MIR526B, MYC, BPTF, BRD4, ZNF121, MIR4302, MIR1304, USP28
Automatic matches of the figure's words to Mus musculus gene names (unchecked): Usp5, Ctnnbip1, Cbl, Myc, Bptf, Brd4, Usp28
